Oxidative stress induces ABC efflux transporter expression
Regulation of ABC Efflux Transporters at Blood-Brain Barrier in Health and Neurological Disorders. Hisham Qosa, et al. Brain Res. ;1628(0 0):298-316. PMC4681613, Figure 2

Oxidative stress induces ABC efflux transporter expression. SFN activates an Nrf2 signaling pathway that includes P53, P38 and NF-κB activation. DEP activates NADPH oxidase that releases ROS. ROS stimulates TNF-α release that activates AP-1 transcription factors through activation of TNF-R1. In DEP-driven oxidative stress, TNF-R1 activates pathways that do not involve NF-κB.
